Text mining of the figure suggests these Homo sapiens genes: CD40, MYD88, TRAF2, TRAF3, CXCL12, CXCR4, TRAF6, STAT4, STAT1, STAT3, TLR8, TLR7, STAT2, TLR9, TLR3, IRF3, IRF9

Caption: Activation of NF-κB and STATs signaling pathway in ZIKV-infected hNPCs. Cytokines (IL-1 and TNF-α), PAMPs, CD40 and CXCL12 interact with their receptors resulting in activation of the NF-κB pathway. IFN-γ, IL-6 and IL-12 binding to their receptors induces STAT dimerization and translocation to the nucleus. Activation of both the canonical NF-κB and STAT signaling pathways, results in the production of numerous inflammatory cytokines.
Paper: Bioinformatic analysis reveals the expression of unique transcriptomic signatures in Zika virus infected human neural stem cells. Alyssa J. Rolfe, et al. Cell Biosci. 2016;6:42. PMC4902960, F6
Pathway figure: Activation of NFKB and STATs signaling pathway in ZIKV-infected hNPCs
